Automatic matches of the figure's words to Mus musculus gene names (unchecked): ci, Ar, Ty, ac, Wc

Caption: Cholecystectomy promotes the development of CRC by the alternation of bile acid metabolism and the gut microbiota. The green arrow indicates the levels are upregulated or the pathway is activated, while the red arrow indicates the levels are downregulated or the pathway is inactivated. CRC, colorectal cancer; CYP7A1, cholesterol 7α-hydroxylase; CYP8B1, sterol 12α-hydroxylase; CYP27A1, mitochondrial sterol 27-hydroxylase; CA, cholic acid; CDCA, chenodeoxycholic acid; COX-2, cyclooxygenase 2; EGFR, epidermal growth factor receptor; uPAR, urokinase-type plasminogen activator receptor; MR, muscarinic receptor; MMPs, matrix metalloproteinases; miR, microRNA; MUC2, mucin 2, oligomeric mucus/gel-forming; TR, thioredoxin reductase; IL, interleukin; EPHA2, EPH receptor A2; ABCB1, ATP binding cassette subfamily B member 1; ABCG2, ATP binding cassette subfamily G member 2; HLA, human leukocyte antigen; sIgA, secretory antibodies of the type IgA; XIAP, X-linked inhibitor of apoptosis protein; ROS, reactive oxygen species; PGE2, prostaglandin E2; ERK, extracellular signal regulated kinases; CREB, cAMP response element binding protein; PI3K, phosphoInositide-3 kinase; IKKB, Ikappa B; NF-κB, nuclear factor kappa-B; MAPK, mitogen activated protein kinase; STAT, signal transduction and transcriptional activator; PKC, protein kinase C; MSK1, mitogen and stress-activated protein kinase 1; AP-1, activated protein-1; JNK, c-jun N-terminal kinase.
Paper: Cholecystectomy promotes the development of colorectal cancer by the alternation of bile acid metabolism and the gut microbiota. Xi Jiang, et al. Front Med (Lausanne). 2022;9:1000563. PMC9540502, F1
Pathway figure: Cholecystectomy promotes the development of colorectal cancer by the alternation of bile acid metabolism and the gut microbiota
